phosphopantothenate biosynthesis I

Organism: Saccharomyces cerevisiae S288C
Source: YeastCyc 27.5

Identifier: PANTO-PWY
Synonyms: vitamin B5 biosynthesis
Pathway class: Phosphopantothenate Biosynthesis
Linked pathways: β-alanine -> β-alanine biosynthesis; 3-methyl-2-oxobutanoate -> L-valine biosynthesis; L-valine -> L-valine biosynthesis
Evidence: experimental
References: PMID 11153265, 16232925, 19266201, 11154694

Summary:
General Background

(R)-4'-phosphopantothenate is the universal precursor for the synthesis of the 4'-phosphopantetheine moiety of coenzyme A and acyl carrier protein. Only plants and microorganisms (including some eukaryotic microbes, such as Saccharomyces cerevisiae) can synthesize pantothenate de novo - animals require a dietary supplement. The enzymes of this pathway are therefore considered to be antimicrobial drug targets.

About This Pathway

The starting compound for pantothenate biosynthesis, 3-methyl-2-oxobutanoate, is derived from the L-valine biosynthesis pathway. The first committed step in the pathway is the transfer of a methyl group to 2-keto-isovalerate by 3-methyl-2-oxobutanoate hydroxymethyltransferase. The product of this reaction, 2-dehydropantoate, is subsequently reduced by 2-dehydropantoate 2-reductase to (R)-pantoate. The final step is the ATP hydrolysis-dependent condensation of L-pantoate with β-alanine to form (R)-pantothenate, which is catalyzed by pantothenate synthetase.

The enzymes of this pathway are not essential for viability of Escherichia coli grown on media supplemented with pantothenate, due to the presence of a transporter for pantothenate, PanF [PMID 2193919].

This pathway in Yeast

Three out of the four reactions involved in the conversion of 3-methyl-2-oxobutanoate to the common intermediate towards coenzyme A biosynthesis, i.e. (R)-4'-phosphopantothenate have been associated with enzymes in Saccharomyces cerevisiae. The second reaction in the pathway catalyzed by the 2-dehydropantoate 2-reductase in bacteria is still elusive for yeast and remains to be resolved. Utilizing genetic and biochemical approaches the functions of 3-methyl-2-oxobutanoate hydroxymethyltransferase [PMID 11154694, 16232925, 19266201], pantoate β-alanine ligase [PMID 11154694, 19266201] and pantothenate kinase [PMID 19266201] have been elucidated and emphasizes the general notion that the pathway sequences of (R)-4'-phosphopantothenate and coenzyme A biosynthesis are almost identical among the various kingdoms. 

This Pathway in Plants

Feeding studies in Pisum sativum leaf discs support the existence of a similar biosynthesis pathway of pantothenate via pantoate: when fed with [14C]valine, the radiolabel was incorporated into α-oxoisovalerate, oxopantoate and pantoate. A number of enzymes involved in pantothenate biosynthesis have been characterized from different plants, including the enzyme catalyzing the last step of the pathway: pantothenate synthetase. This enzyme catalyzes the formation of pantothenate from pantoate and β-alanine. The origin of plant β-alanine is uncertain but appears to be different from that of bacteria which synthesize it from L-aspartate. Instead plants seem to produce β-alanine from a variety of other sources, like polyamines, uracil and propionate (see β-alanine biosynthesis II).

Reaction steps:
1. a 5,10-methylenetetrahydrofolate + 3-methyl-2-oxobutanoate + H2O => 2-dehydropantoate + a tetrahydrofolate (EC 2.1.2.11; 3-CH3-2-OXOBUTANOATE-OH-CH3-XFER-RXN)
   enzyme: 3-methyl-2-oxobutanoate hydroxymethyltransferase, encoded by ECM31 (YBR176W); evidence: experimental, PMID 16232925, 11154694, 19266201
2. H+ + 2-dehydropantoate + NADPH => (R)-pantoate + NADP+ (EC 1.1.1.169; 2-DEHYDROPANTOATE-REDUCT-RXN)
   enzyme: 2-dehydropantoate 2-reductase, encoded by PAN5 (YHR063C)
3. β-alanine + (R)-pantoate + ATP => H+ + (R)-pantothenate + diphosphate + AMP (EC 6.3.2.1; PANTOATE-BETA-ALANINE-LIG-RXN)
   enzyme: pantoate β-alanine ligase, encoded by PAN6 (YIL145C); evidence: experimental, PMID 19266201
4. (R)-pantothenate + ATP => H+ + (R)-4'-phosphopantothenate + ADP (EC 2.7.1.33; PANTOTHENATE-KIN-RXN)
   enzyme: pantothenate kinase, encoded by CAB1 (YDR531W); evidence: experimental, PMID 19266201

Genes (4): ECM31, PAN5, PAN6, CAB1
